# O-Acetylcypholophine
KEGG compound C10564

[Properties]
* Formula: C20H28N2O4
* Exact mass: 360.2049
* Mol weight: 360.45

[Cross-references]
* CAS: 26482-11-1
* PubChem: 12747
* ChEBI: 7670
* KNApSAcK: C00002309
* J-GLOBAL: J2.770.455G
